Genistin
KEGG compound C09126
Also called: Genistein 7-O-beta-D-glucoside

Properties:
Formula: C21H20O10
Exact mass: 432.1056
Mol weight: 432.38

Reactions:
UDP-glucose + Genistein <=> UDP + Genistin (R02932, EC 2.4.1.170)
Genistin + Malonyl-CoA <=> Malonylgenistin + CoA (R07757, EC 2.3.1.115)
Genistin + H2O <=> Genistein + beta-D-Glucose (R13052, EC 3.2.1.21)

Pathways:
Isoflavonoid biosynthesis (map00943)
Degradation of flavonoids (map00946)

Classification:
Lipids > PK  Polyketides > PK12 Flavonoids > PK1205 Isoflavonoids
Phytochemical compounds > Flavonoids > Isoflavonoids > Isoflavones
Glycosides > O-glycosides > Flavonoid glycosides > Isoflavones
Dietary phytochemicals [br08012.html] > Flavonoids

Cross-references:
CAS: 529-59-9
PubChem: 11318
LIPIDMAPS: LMPK12050166
KNApSAcK: C00002528
NIKKAJI: J40.719D
